# SIGLEC12
Organism: Homo sapiens
Protein name: Sialic acid-binding Ig-like lectin 12

Receptors in cell-cell communication lists:
1. IL1RAPL1 (Interleukin-1 receptor accessory protein-like 1): listed by NicheNet v2